Torres2019 - Contextualized P. pastoris GSMM under glucose growth and various oxygenation levels (BioModels MODEL1910040001): Quinone Biosynthesis
Organism: Komagataella pastoris
17 reactions and 9 genes.

- H+ + NADH + 3-(4-Hydroxyphenyl)pyruvate => NAD+ + 3-(4-Hydroxyphenyl)lactate in the mitochondria. 3-(4-hydroxyphenyl-)lactate formation (EC 1.1.1.222, 1.1.1.237), no gene assigned.
- 3-(4-Hydroxyphenyl)lactate => H2O + trans-4-Hydroxycinnamate in the mitochondria. 4-hydroxycinnamate formation (EC 4.2.1.-), no gene assigned.
- ATP + CoA + trans-4-Hydroxycinnamate => Diphosphate + AMP + p-coumaroyl-CoA in the mitochondria. p-coumaroyl-CoA formation (EC 6.2.1.12), no gene assigned.
- H2O + NAD+ + CoA + p-coumaroyl-CoA => H+ + NADH + Acetyl-CoA + 4-hydroxybenzoyl-CoA in the mitochondria. 4-hydroxybenzoyl-CoA formation, no gene assigned.
- H2O + 4-hydroxybenzoyl-CoA => H+ + CoA + 4-Hydroxybenzoate in the mitochondria. 4-hydroxybenzoate formation (EC 3.1.2.23), no gene assigned.
- 4-Hydroxybenzoate + all-trans-Hexaprenyl diphosphate => Diphosphate + 3-Hexaprenyl-4-hydroxybenzoate in the mitochondria. Hydroxybenzoate octaprenyltransferase, mitochondrial (EC 2.5.1.-), encoded by COBRAProtein564 [PAS_chr3_0291].
- 0.5 Oxygen + 3-Hexaprenyl-4-hydroxybenzoate => 3-Hexaprenyl-4,5-dihydroxybenzoate in the mitochondria. 3-Hexaprenyl-4,5-dihydroxybenzoate hydroxylase, mitochondrial, encoded by COBRAProtein1007 [PAS_chr2-2_0303].
- S-Adenosyl-L-methionine + 3-Hexaprenyl-4,5-dihydroxybenzoate => H+ + S-Adenosyl-L-homocysteine + 3-Hexaprenyl-4-hydroxy-5-methoxybenzoate in the mitochondria. S-adenosyl-L-methionine:3-hexaprenyl-4,5-dihydroxylate O-methyltransferase, mitochondrial (EC 2.1.1.114), encoded by COBRAProtein999 [PAS_chr3_0169].
- 3-Hexaprenyl-4-hydroxy-5-methoxybenzoate => CO2 + 2-Hexaprenyl-6-methoxyphenol in the mitochondria. 3-Hexaprenyl-4-hydroxy-5-methoxybenzoate decarboxylase, mitochondrial (EC 4.1.1), no gene assigned.
- Oxygen + 2-Hexaprenyl-6-methoxyphenol => H2O + 2-Hexaprenyl-6-methoxy-1,4-benzoquinone in the mitochondria. 2-Hexaprenyl-6-methoxyphenol monooxygenase, mitochondrial, no gene assigned.
- S-Adenosyl-L-methionine + 2-Hexaprenyl-6-methoxy-1,4-benzoquinone => H+ + S-Adenosyl-L-homocysteine + 2-Hexaprenyl-3-methyl-6-methoxy-1,4-benzoquinone in the mitochondria. 2-hexaprenyl-6-methoxy-1,4-benzoquinone methyltransferase, mitochondrial (EC 2.1.1.201), encoded by COBRAProtein1005 [PAS_chr2-1_0615] or COBRAProtein1006 [PAS_chr2-1_0763] or COBRAProtein1004 [PAS_chr1-1_0169].
- H+ + Oxygen + 2 NADPH + 2-Hexaprenyl-3-methyl-6-methoxy-1,4-benzoquinone => H2O + 2 NADP + 3-demethylubiquinol-6 in the mitochondria. 2-hexaprenyl-3-methyl-6-methoxy-1,4-benzoquinone monooxygenase, mitochondrial (EC 1.14.13.-), encoded by COBRAProtein1004 [PAS_chr1-1_0169] or COBRAProtein1007 [PAS_chr2-2_0303].
- S-Adenosyl-L-methionine + 3-demethylubiquinol-6 => Ubiquinol-6 + S-Adenosyl-L-homocysteine in the mitochondria. 2-hexaprenyl-3-methyl-5-hydroxy-6-methoxy-1,4-benzoquinone methyltransferase, mitochondrial (EC 2.1.1.114), encoded by COBRAProtein999 [PAS_chr3_0169].
- 2-Amino-3-carboxymuconate semialdehyde => H2O + H+ + Quinolinate in the cytosol. Quinolinate Synthase (Eukaryotic), no gene assigned.
- Isopentenyl diphosphate + All trans Pentaprenyl diphosphate => Diphosphate + all-trans-Hexaprenyl diphosphate in the mitochondria. trans-pentaprenyltranstransferase, mitochondrial (EC 2.5.1.-), encoded by COBRAProtein281 [PAS_chr4_0819].
- Isopentenyl diphosphate + Geranylgeranyl diphosphate => Diphosphate + All trans Pentaprenyl diphosphate in the cytosol. geranylgeranyltranstransferase (EC 2.5.1.81), no gene assigned.
- chorismate => Pyruvate + 4-Hydroxybenzoate in the cytosol. Chorismate pyruvate lyase (EC 4.1.3.40), encoded by COBRAProtein652 [PAS_chr2-2_0075] or COBRAProtein673 [PAS_chr3_0962].

Genes: COBRAProtein281, COBRAProtein652, COBRAProtein673, COBRAProtein999, COBRAProtein1005, COBRAProtein1006, COBRAProtein1004, COBRAProtein1007, COBRAProtein564